Kinetic measurements of one enzymatic reaction
Homo sapiens: enzyme, SLC7A5 (Q01650), SLC3A2 (P08195). Source: Thyroid hormone transport by the heterodimeric human system L amino acid transporter (PMID 11564694).
  forward direction; rate law Michaelis-Menten; recombinant; pH 7.5, 25 °C; Km(Triiodothyronine) 8e-07 M, concentration(Triiodothyronine) 1e-08 to 1e-05 M
Homo sapiens: enzyme, SLC7A5 (Q01650), SLC3A2 (P08195), SLC7A5 (Q01650). Source: Role of the System L permease LAT1 in amino acid and iodothyronine transport in placenta (PMID 11389679).
  forward direction; tissue BeWo cell; pH 7.4, 37 °C; Vmax 3.333e-10 mol s^-1 g^-1, Km(Triiodothyronine) 1.6e-06 M, concentration(Triiodothyronine) 5e-08 to 1e-05 M
Homo sapiens:
  forward direction; rate law Michaelis-Menten; recombinant; pH 7.3, 37 °C; Km(Triiodothyronine) 5.9e-06 ± 2.1e-06 M, concentration(Triiodothyronine) 0 to 3e-05 M
Rattus norvegicus: enzyme, SLC16A2 (Q8K1P8). Source: Identification of monocarboxylate transporter 8 as a specific thyroid hormone transporter (PMID 12871948).
  forward direction; rate law Michaelis-Menten; recombinant; pH 7.5, 25 °C; concentration(Triiodothyronine) 1e-09 to 3e-05 M, Km(Triiodothyronine) 4e-06 M
Rattus norvegicus:
  forward direction; rate law Michaelis-Menten; recombinant; pH 7.3, 37 °C; Km(Triiodothyronine) 1.9e-06 ± 6e-07 M, concentration(Triiodothyronine) 0 to 3e-05 M

Reaction: Triiodothyronine <-> Triiodothyronine (SABIO-RK)